Pathway: lipoprotein biosynthesis (signal peptide cleavage)
Organism: Campylobacter jejuni subsp. doylei (strain ATCC BAA-1458 / RM4099 / 269.97)

Class: Protein modification

Member: Lipoprotein signal peptidase, gene lspA (JJD26997_1596), UniProt A7H513, EC 3.4.23.36
  Release of signal peptides from bacterial membrane prolipoproteins. Hydrolyzes -Xaa-Yaa-Zaa-|-(S,diacylglyceryl)Cys-, in which Xaa is hydrophobic (preferably Leu), and Yaa (Ala or Ser) and Zaa (Gly or Ala) have small, neutral side chains.
  Location: Cell inner membrane; Multi-pass membrane protein
  Evidence for the pathway: by sequence model
